Eomes (eomesodermin)
Mus musculus, TRRUST v2

Content: regulatory links found by sentence-based text mining and checked by hand

Activated targets (1):
- Mesp1 (mesoderm posterior 1): PMID 21822279

Repressed targets (3):
- Il17a (interleukin 17A): PMID 21600798
- Rorc (RAR-related orphan receptor gamma): PMID 21600798
- Sox2 (SRY (sex determining region Y)-box 2): PMID 22553033

Targets, direction not stated (2):
- Prf1 (perforin 1 (pore forming protein)): PMID 20096607
- Ebf1 (early B cell factor 1): PMID 22735158
